# GRIA4
Type: protein
Organism: Homo sapiens
Identifier: P48058
Protein name: Glutamate receptor 4

Curated causal relations that act on it:
1. SHANK3 (SH3 and multiple ankyrin repeat domains protein 3) up-regulates the quantity of GRIA4 by binding.
  Evidence (PMID 28179641; Homo sapiens, neuron): SHANK proteins are 'master' scaffolding proteins that tether and organize intermediate scaffolding proteins. They are located at excitatory synapses, where they are crucial for proper synaptic development and function. SAPAP proteins subsequently bind to the PDZ domain of members of the SHANK protein family. SHANK proteins then bind to the actin cytoskeleton and to Homer protein, which in turn interacts with mGluRs. Through these extended links, PSD95, SAPAP, SHANK and Homer proteins form a quaternary complex that brings together mGluR and NMDAR complexes in the PSD (FIG. 3).
2. glutamic acid (small molecule) up-regulates the activity of GRIA4 by chemical activation.
  Evidence (PMID 30825796; Homo sapiens): In the mammalian brain the majority of fast excitatory neurotransmission is carried out by α-amino-3-hydroxy-5-methyl-4-isoxazole propionic acid (AMPA)-sensitive ionotropic glutamate receptors located within the post-synaptic density of glutamatergic synapses
3. CAMK2A (Calcium/calmodulin-dependent protein kinase type II subunit alpha) up-regulates GRIA4 by phosphorylation at Ser862 (IRNKARLsITGSVGE).
  Evidence (PMID 12536214; Homo sapiens): Receptor internalization, altered;intracellular localization
4. PRKACA (cAMP-dependent protein kinase catalytic subunit alpha) up-regulates GRIA4 by phosphorylation at Ser862 (IRNKARLsITGSVGE).
  Evidence (PMID 12536214; Homo sapiens): We found that pka phosphorylation of the ampa receptor subunits glur4 and glur1 directly controlled the synaptic incorporation of ampa receptors in organotypic slices from rat hippocampus.
5. PRKCA (Protein kinase C alpha type) up-regulates GRIA4 by phosphorylation at Ser862 (IRNKARLsITGSVGE).
  Evidence (PMID 12536214; Homo sapiens): Receptor internalization, altered;intracellular localization
6. PRKCG (Protein kinase C gamma type) up-regulates GRIA4 by phosphorylation at Ser862 (IRNKARLsITGSVGE).
  Evidence (PMID 12536214; Homo sapiens): We found that pka phosphorylation of the ampa receptor subunits glur4 and glur1 directly controlled the synaptic incorporation of ampa receptors in organotypic slices from rat hippocampus.
7. IQSEC2 (IQ motif and SEC7 domain-containing protein 2) up-regulates the quantity of GRIA4 by relocalization.
  Evidence (PMID 27009485; Homo sapiens, brain): BRAG1 increases the synaptic recycling pool of AMPARs.these data suggest that the BRAG1 enhancement of AMPAR transmission is mediated by the increased expression of the recycling pool of synaptic GluA2/3 receptors.
8. FUS (RNA-binding protein FUS) represses the expression of GRIA4 by post transcriptional regulation (indirect).
  Evidence (PMID 28515487; Mus musculus, spinal cord): This conclusion is also supported by the analysis of alternative splicing events in hFUS+/+; Smn+/− mice. As shown in Fig. 6b, the splicing of Dusp22, Mphosph9, Adarb1, hnRNP A2/B1, Gria4, Vps16, Atxn2 and Agrin, which are significantly affected in hFUS+/+ mice, is not further modified by SMN decrease
9. CAMK2G (Calcium/calmodulin-dependent protein kinase type II subunit gamma) acts, with unknown effect, on GRIA4 by phosphorylation at Ser862 (IRNKARLsITGSVGE).
  Evidence (PMID 10366608): We found that GluR4 is phosphorylated on serine 842 within the C-terminal domain in vitro and in vivo. Serine 842 is phosphorylated by PKA, PKC, and CaMKII in vitro and is phosphorylated in transfected cells by PKA.
10. PRKCA (Protein kinase C alpha type) acts, with unknown effect, on GRIA4 by phosphorylation at Thr850 (EAKRMKLtFSEAIRN).
  Evidence (PMID 10366608; in vitro): In addition, we identified threonine 830 as a potential PKC phosphorylation site.